AP1 and CEBP mediated skin barrier impairment by BM
Elucidating mechanistic insights into drug action for atopic dermatitis: a systems biology approach. Indhupriya Subramanian, et al. BMC Dermatol. 2018;18:3. PMC5803917, F4

AP1 and CEBP mediated skin barrier impairment by BM. (a) eSkIN Keratinocyte Differentiation pathway depicting the effect of BM on synthesis of skin barrier proteins; (b) Expression profiles of key genes in this pathway. Important genes/proteins in the pathway are labelled for clarity

Text mining of the figure suggests these Homo sapiens genes: CD44, AKT1, CASR, JUN, CEBPB, PKN2, FYN, PIK3CA, PLCG1, TF, SP1
